SNT1 (SGD:S000000629)
GO-CAM causal activity model. Organism: Saccharomyces cerevisiae S288C.

Annotated activities:
- SNT1 has no recorded molecular function [no data found: GO_REF:0000015]
- SNT1 acts in regulation of DNA-templated transcription [mutant phenotype: PMID 19379692]
- SNT1 acts in positive regulation of stress-activated MAPK cascade [mutant phenotype: PMID 18487345]
Other statements:
- SNT1 (located in cytosol) [direct assay: PMID 22932476]
- SNT1 (located in nucleus) [direct assay: PMID 22932476]
- SNT1 (part of Rpd3L-Expanded complex) [high throughput direct assay: PMID 19040720]
- SNT1 (part of Set3 complex) [direct assay: PMID 11711434]